Organism: Homo sapiens
Source: miRTarBase
Content: experimentally tested microRNA to target interactions; genes are those of the organism named

Weak evidence from HITS-CLIP, PMID 19536157 (2):
ZNF555 TMEM131L

Weak evidence from HITS-CLIP, PMID 21572407 (1):
MRPS14

Weak evidence from HITS-CLIP, PMID 23313552 (5):
- GPR157 (G protein-coupled receptor 157)
- SLC16A6 (solute carrier family 16 member 6)
- ATP1B3 (ATPase Na+/K+ transporting subunit beta 3)
- STX16 (syntaxin 16)
- TK1 (thymidine kinase 1)

Weak evidence from HITS-CLIP, PMID 23824327 (7):
APLF CTBP2 GPRIN3 HFM1 MED28 TNFSF8 TPM3

Weak evidence from HITS-CLIP, PMID 27418678 (2):
C21orf91, NRG2

Weak evidence from PAR-CLIP, PMID 20371350 (8):
DCTN6 GDNF GNG12 KLHL15 MLLT10 PIGP SRSF1 ZNF680

Weak evidence from PAR-CLIP, PMID 21572407 (10):
FOXN2, SRPRB, HS3ST1, SLC35G2, ZIC5, PRKACB, GTF2E2, HSPA13, PNN, IRF2BP2

Weak evidence from PAR-CLIP, PMID 22012620 (18):
SGO1, PYGO1, MCMBP, BEST3, MCMDC2, C2orf15, SEC61A2, ETV6, HNRNPA2B1, WNT10A, HOMEZ, KY, MRPL30, IGBP1, ABCD2, SOCS3, CDK6, ABCG2

Weak evidence from PAR-CLIP, PMID 22100165 (2):
- HACD3 (3-hydroxyacyl-CoA dehydratase 3)
- SLC30A10 (solute carrier family 30 member 10)

Weak evidence from PAR-CLIP, PMID 22291592 (3):
STRN IL4R STK4

Weak evidence from PAR-CLIP, PMID 23446348 (8):
HNRNPC, STMN1, UBB, LMNB1, CASK, ACVR1B, TRIQK, YTHDC1

Weak evidence from PAR-CLIP, PMID 23592263 (14):
- DENND5B (DENN domain containing 5B)
- ANKRD33B (ankyrin repeat domain 33B)
- SPPL2A (signal peptide peptidase like 2A)
- HSP90AA1 (heat shock protein 90 alpha family class A member 1)
- HMGB2 (high mobility group box 2)
- SIX4 (SIX homeobox 4)
- M6PR (mannose-6-phosphate receptor, cation dependent)
- SPATA2 (spermatogenesis associated 2)
- PCBP1 (poly(rC) binding protein 1)
- SEC23A (SEC23 homolog A, COPII component)
- RASSF8 (Ras association domain family member 8)
- CARD8 (caspase recruitment domain family member 8)
- ZNF17 (zinc finger protein 17)
- RAD51AP1 (RAD51 associated protein 1)

Weak evidence from PAR-CLIP, PMID 24398324 (8):
GPX8, JUN, DNAJB6, CASP2, PRICKLE2, ELOC, TBK1, TPD52L1

Weak evidence from PAR-CLIP, PMID 26701625 (5):
ERRFI1, RSBN1L, MEX3C, CDKN1A, G3BP2

Weak evidence from PAR-CLIP, PMID 27292025 (5):
ZDHHC23, FBXL3, MAMLD1, STK26, APOL6

microRNA: hsa-miR-4724-5p
